Translation factors
Organism: Rattus norvegicus. WikiPathways WP149.
This pathway was inferred from Homo sapiens pathway WP107(r29787)] with a 92% conversion rate.
Classified as: translation pathway

Protein synthesis is the ultimate step of gene expression and a key control point for regulation. In particular, it enables cells to rapidly manipulate protein production without new mRNA synthesis, processing, or export. This pathway gives an overview of the translation factors involved in this process.

Interactions (the order is not curated; it follows the arrows of the diagram):
1. Eef2k -> Eef2
2. Eif6 -| Recruitment of 60S subunit and first peptide bond
3. Eif5a -> AUG
4. (Eif4ebp1, Eif4ebp2, EIF4EBP3) -| Eif4e
5. mRNA is linked to AAAAAAAAAAAAAAA

Also drawn, without a connecting line: Elongation (Eef1a2l1 (Eef1a1), Eef1b2, Eef1a2, Eef1g, Eef1d); Termination (Etf1, Gspt2); Eif3j; EIF3S2; Eif3h; Eif3g; Eif3f; Eif3e; Eif3d; EIF3S8; Eif3s9 (Eif3b); Eif3s10 (Eif3a); RGD1307222 (Cluh); Eif1ay (Eif1ax); Eif2s1; Eif1a; Eif2s2; Eif2s3x; EIF5B; Eif5; Eif1; Eif4a1; Eif4a2; Eif4b; Eif4g1; Eif4h; Eif4g3; Pabpc1; Paip1

Genes and proteins (48): Eif2ak1, Etf1, Eif4ebp1, Eif2b3, Gspt2, Eif1, Eef1a1, Paip1, Eif1a, Eif4a1, Eif3b, Eif4g3, Eif3h, Eif5, Cluh, Eif2s2, Eif4b, Eif4h, Eif2s3, Eif2b4, Eif4ebp2, Eif6, Eif2ak2, Eif2b1, Eif4g1, Eif5b, Eef1b2, Eef1a2, Pabpc1, Eif3g, Eif3d, Eef1g, Eif2s1, Eif3j, Eef2k, Eif2b2, Eif4a2, Eif4e, Eef2, Eif4ebp3, Eif3e, Eef1d, Eif3a, Eif2b5, Eif2ak3, Eif5a, Eif3f, Eif1ax

Diagram labels: Initiation; Binds aminoacyl-tRNA; Translocation; 60S Subunit; Guanine Nucleotide Exchange; 40S Subunit; Recruitment of 43S Pre-initiation Complex; scanning; Cap Binding Complex
Notes on components:
- Eif2ak2: now E2K2 HUMAN
- Eif4g1: TrEMBL accession number O43177 refers to same protein.